One subsystem of OptFlux repository model iMA871, a genome-scale metabolic model of an organism that the file does not name: 5 reactions and 12 genes.

- Pyruvate_C3H4O3 -> Acetaldehyde_C2H4O + CO2_CO2 in the cytoplasm. Pyruvate decarboxylase (EC 4.1.1.1), encoded by ((g55573 or (g125264 and g170782)) or g189097) or g192165.
- H2O_H2O + Pyruvate_C3H4O3 + Orthophosphate_H3O4P + Oxygen_O2 -> Acetyl phosphate_C2H5O5P + Hydrogen peroxide_H2O2 + CO2_CO2 in the cytoplasm. Pyruvate oxidase (EC 1.2.3.3), no gene assigned.
- ATP_C10H16N5O13P3 + Acetate_C2H4O2 -> Acetyl phosphate_C2H5O5P + ADP_C10H15N5O10P2 in the cytoplasm. Acetate kinase (EC 2.7.2.1), encoded by g206885.
- Lipoamide_C8H15NOS2 + Pyruvate_C3H4O3 -> S-Acetyldihydrolipoamide_C10H19NO2S2 + CO2_CO2 in the mitochondria. Pyruvate dehydrogenase (lipoamide) (EC 1.2.4.1), encoded by (g55510 and g209315) and g125186.
- NAD(+)_C21H27N7O14P2 + Coenzyme A_C21H36N7O16P3S + S-Acetyldihydrolipoamide_C10H19NO2S2 <-> Lipoamide_C8H15NOS2 + NADH_C21H29N7O14P2 + Acetyl-CoA_C23H38N7O17P3S in the mitochondria. Dihydrolipoamide S-acetyltransferase and lipoamide dehydrogenase (EC 2.3.1.12), encoded by (g53338 and g53232) and g197817.

Subsystem: Pyruvate metabolism